# Strophanthidin
KEGG compound C19988
Also called: Corchoside A aglycon

Properties
Formula: C23H32O6
Exact mass: 404.2199
Mol weight: 404.50

Classification
Phytochemical compounds > Terpenoids > Steroids > Cardanolide
Natural toxins > Phytotoxins > Glycosides > Cardiac glycosides
Glycosides > O-glycosides > Cardiac glycosides

Cross-references
CAS: 66-28-4
PubChem: 135626454
KNApSAcK: C00032213
